Organism: Homo sapiens
Category: Drug Action

Compounds and other labels in the diagram:
Bezafibrate

Pathway: Bezafibrate Drug Metabolism Action Pathway (PW145408)